Compound: Isolycopsamine
KEGG compound C10336

Properties
* Formula: C15H25NO5
* Exact mass: 299.1733
* Mol weight: 299.36

Classification
* Phytochemical compounds > Alkaloids > Alkaloids derived from ornithine > Pyrrolizidine alkaloids

Cross-references
* CAS: 6224-43-7
* PubChem: 12522
* ChEBI: 6024
* KNApSAcK: C00002095
* J-GLOBAL: J2.773.070A
